A biosynthetic gene cluster
Organism: Monascus pilosus (NCBI taxon 89488)
Biosynthetic class: PKS
Locus: DQ176595.1
Annotation: completeness unknown, quality questionable.

Genes, in cluster order
mkB (ABA02240.1; 2547 aa, - strand): polyketide synthase. predicted role: biosynthetic; domain order PKS_KS(Iterative-KS) - PKS_AT - PKS_DH - cMT - PKS_ER - PKS_KR - PKS_PP
mkI (ABA02247.1; 543 aa, - strand): efflux pump. predicted role: transport
mkH (ABA02246.1; 455 aa, - strand): transcription factor
mkG (ABA02245.1; 1052 aa, + strand): HMG-CoA reductase. predicted role: biosynthetic, additional
mkF (ABA02244.1; 413 aa, + strand): transesterase. predicted role: biosynthetic, additional
mkE (ABA02243.1; 360 aa, - strand): dehydrogenase. predicted role: biosynthetic, additional; domain order PKS_ER
mkD (ABA02242.1; 263 aa, + strand): oxidoreductase
mkA (ABA02239.1; 3075 aa, - strand): polyketide synthase. predicted role: biosynthetic; domain order PKS_KS(Iterative-KS) - PKS_AT - PKS_DH - cMT - PKS_KR - PKS_PP - Condensation_LCL
mkC (ABA02241.1; 524 aa, + strand): P450 monooxygenase. predicted role: biosynthetic, additional; domains p450

References: PMID 18578535, PMID 28559732, PMID 28070827, PMID 19968298, PMID 19693441

This cluster makes monacolin K (MIBiG BGC0000098).

Compounds
monacolin K: C24H36O5, 404.2563 Da; SMILES [H][C@]12[C@H](C[C@@H](C)C=C1C=C[C@H](C)[C@@H]2CC[C@@H]1C[C@@H](O)CC(=O)O1)OC(=O)[C@H](C)CC; database ids npatlas:NPA09354, pubchem:129467